MNXR200427: reaction in the MetaNetX namespace

Reaction: a seryl-[tRNAAla] (MNXM1563197) + AMP (MNXM728294) = L-seryl-5'-AMP (MNXM726941) + a tRNAAla (MNXM89576)
Not balanced or not checked.
Compounds:
- a seryl-[tRNAAla] (MNXM1563197; metacycM:seryl-tRNAAla), C31H40N12O23P3*, charge -2, SMILES [*]OP(=O)([O-])OC[C@H]1O[C@@H](N2C=CC(N)=NC2=O)[C@H](O)[C@@H]1OP(=O)([O-])OC[C@H]1O[C@@H](N2C=CC(N)=NC2=O)[C@H](O)[C@@H]1OP(=O)([O-])OC[C@H]1O[C@@H](N2C=NC3=C(N)N=CN=C32)[C@H](OC(=O)[C@@H]([NH3+])CO)[C@@H]1O
- AMP (MNXM728294; chebi:456215), C10H12N5O7P, charge -2, SMILES NC1=NC=NC2=C1N=CN2[C@@H]1O[C@H](COP(=O)([O-])[O-])[C@@H](O)[C@H]1O
- L-seryl-5'-AMP (MNXM726941; chebi:61231), C13H18N6O9P, charge -1, SMILES NC1=NC=NC2=C1N=CN2[C@@H]1O[C@H](COP(=O)([O-])OC(=O)[C@@H](N)CO)[C@@H](O)[C@H]1O
- a tRNAAla (MNXM89576; metacycM:ALA-tRNAs), C28H34N11O21P3*, charge -3, SMILES [*]OP(=O)([O-])OC[C@H]1O[C@@H](N2C=CC(N)=NC2=O)[C@H](O)[C@@H]1OP(=O)([O-])OC[C@H]1O[C@@H](N2C=CC(N)=NC2=O)[C@H](O)[C@@H]1OP(=O)([O-])OC[C@H]1O[C@@H](N2C=NC3=C(N)N=CN=C32)[C@H](O)[C@@H]1O

The same reaction in each source database:
- MetaCyc RXN-23959: (L-seryl)adenylate + a tRNAAla => a seryl-[tRNAAla] + AMP + H+
